Organism: Homo sapiens

Subunits
BRCA1-associated RING domain protein 1 (BARD1, UniProt Q99728), EC 6.3.2.-. Probable E3 ubiquitin-protein ligase. The BRCA1-BARD1 heterodimer specifically mediates the formation of 'Lys-6'-linked polyubiquitin chains and coordinates a diverse range of cellular pathways such as DNA damage repair, ubiquitination and transcriptional regulation to maintain genomic stability. Plays a central role in the control of the cell cycle in response to DNA damage. Acts by mediating ubiquitin E3 ligase activity that is required for its tumor suppressor function. Also forms a heterodimer with CSTF1/CSTF-50 to modulate mRNA processing and RNAP II stability by inhibiting pre-mRNA 3' cleavage.
Breast cancer type 1 susceptibility protein (BRCA1, UniProt P38398), EC 6.3.2.-. E3 ubiquitin-protein ligase that specifically mediates the formation of 'Lys-6'-linked polyubiquitin chains and plays a central role in DNA repair by facilitating cellular responses to DNA damage. It is unclear whether it also mediates the formation of other types of polyubiquitin chains. The E3 ubiquitin-protein ligase activity is required for its tumor suppressor function. The BRCA1-BARD1 heterodimer coordinates a diverse range of cellular pathways such as DNA damage repair, ubiquitination and transcriptional regulation to maintain genomic stability. Regulates centrosomal microtubule nucleation. Required for normal cell cycle progression from G2 to mitosis. Required for appropriate cell cycle arrests after ionizing irradiation in both the S-phase and the G2 phase of the cell cycle. Involved in transcriptional regulation of P21 in response to DNA damage. Required for FANCD2 targeting to sites of DNA damage. May function as a transcriptional regulator. Inhibits lipid synthesis by binding to inactive phosphorylated ACACA and preventing its dephosphorylation. Contributes to homologous recombination repair (HRR) via its direct interaction with PALB2, fine-tunes recombinational repair partly through its modulatory role in the PALB2-dependent loading of BRCA2-RAD51 repair machinery at DNA breaks. Component of the BRCA1-RBBP8 complex which regulates CHEK1 activation and controls cell cycle G2/M checkpoints on DNA damage via BRCA1-mediated ubiquitination of RBBP8.

Enzyme or complex: HUIC complex